Reaction: PMF [side 1] + linear alpha-glucan [side 1] = PMF [side 2] + linear alpha-glucan [side 2]
Mass and charge balanced. Transport between compartments.

The same reaction in each source database:
- ModelSEED: H+ [outside] + linear alpha-glucan [outside] = H+ [inside] + linear alpha-glucan [inside]

Names: TRANS-RXNAVI-26524.ce.brachyexp.LINEAR-ALPHA-GLUCAN_LINEAR-ALPHA-GLUCAN

Source identifiers: ModelSEED rxn29653
MetaNetX MNXR178936
